Pathway figure: Cognitive Dysfunction in SLE: a case for initiating trials
Paper: Cognitive Dysfunction in SLE: a case for initiating trials. Nina Kello, et al. Arthritis Rheumatol. ;71(9):1413-1425. PMC6716992, F2
Possible Homo sapiens genes, matched automatically to the figure's text: IFN1@, IFNA1, IFNA2, IFNA17, IFNA4, IFNA5, IFNA6, IFNA7, IFNA8, IFNA10, IFNA13, IFNA14, IFNA16, IFNA21, AGER, MOK, TLR4, HMGB1, GRIN1, GRIN2A, GRIN2B, GRIN2C, GRIN2D, GRIN3A, GRIN3B

Caption: Exposure to DNRAb mediates immediate excitotoxic death of some neurons (acute stage). The surviving neurons experience strong NMDAR stimulation that induces HMGB1 secretion. Microglia are activated following DNRAb penetration of the BBB. There are at least three possible mechanisms for microglial activation in the DNRAb model: binding of secreted HMGB1 to receptor for advanced glycation end products (RAGE) or toll-like receptor 4 (TLR4), engagement of activating Fc receptors (FcR) by DNRAb-immune complexes, and/or exposure to damage-associated molecular patterns (DAMPs) from apoptotic neurons. Activated microglia contribute to the loss of dendrites and synapses, which are “tagged” for destruction by a NMDAR-HMGB1-C1q complex (chronic stage). Interferon-alpha (IFNα) penetrates the BBB, or is produced centrally, and activates microglia, resulting in the loss of neuronal dendrites and synapses. Another mechanism of IFNα-induced neurotoxicity may be through stimulation of the KYN/TRP metabolic pathway in microglia, causing excessive production of QA that results in neuronal excitotoxicity.
